One subsystem of iEKO11_1354, a genome-scale metabolic model of Escherichia coli KO11FL: 4 reactions and 2 genes.

1. E. coli biomass objective function (iJO1366) - WT - with 53.95 GAM estimate
   0.000223 10-Formyltetrahydrofolate [cytosol] + 0.000223 2-Demethylmenaquinol 8 [cytosol] + 2.5e-05 [2Fe-2S] iron-sulfur cluster [cytosol] + 0.000248 [4Fe-4S] iron-sulfur cluster [cytosol] + 0.000223 5-Methyltetrahydrofolate [cytosol] + 0.000279 Acetyl-CoA [cytosol] + 0.000223 Adenosylcobalamin [cytosol] + 0.499149 L-Alanine [cytosol] + 0.000223 S-Adenosyl-L-methionine [cytosol] + 0.28742 L-Arginine [cytosol] + 0.234232 L-Asparagine [cytosol] + 0.234232 L-Aspartate [cytosol] + 54.12 ATP [cytosol] + 0.000116 Bis-molybdopterin guanine dinucleotide [cytosol] + 2e-06 Biotin [cytosol] + 0.004952 Calcium [cytosol] + 0.000223 Chorismate [cytosol] + 0.004952 Chloride [cytosol] + 0.002944 Cardiolipin (tetrahexadecanoyl, n-C16:0) [periplasm] + 0.00229 Cardiolipin (tetrahexadec-9-enoyl, n-C16:1) [periplasm] + 0.00118 Cardiolipin (tetraoctadec-11-enoyl, n-C18:1) [periplasm] + 0.000168 CoA [cytosol] + 2.4e-05 Co2+ [cytosol] + 0.008151 Core oligosaccharide lipid A [extracellular space] + 0.129799 CTP [cytosol] + 0.000674 Copper [cytosol] + 0.088988 L-Cysteine [cytosol] + 0.024805 DATP [cytosol] + 0.025612 DCTP [cytosol] + 0.025612 DGTP [cytosol] + 0.024805 DTTP [cytosol] + 0.000223 Enterochelin [cytosol] + 0.000223 FAD [cytosol] + 0.006388 Fe2+ [cytosol] + 0.007428 Iron (Fe3+) [cytosol] + 0.255712 L-Glutamine [cytosol] + 0.255712 L-Glutamate [cytosol] + 0.595297 Glycine [cytosol] + 0.154187 Glycogen [cytosol] + 0.000223 Reduced glutathione [cytosol] + 0.209121 GTP [cytosol] + 48.7529 H2O [cytosol] + 0.000223 Heme O [cytosol] + 0.092056 L-Histidine [cytosol] + 0.282306 L-Isoleucine [cytosol] + 0.18569 Potassium [cytosol] + 0.437778 L-Leucine [cytosol] + 3e-06 Lipoate (protein bound) [cytosol] + 0.333448 L-Lysine [cytosol] + 3.1e-05 Malonyl CoA [cytosol] + 0.149336 L-Methionine [cytosol] + 0.008253 Magnesium [cytosol] + 0.000223 5,10-Methylenetetrahydrofolate [cytosol] + 0.000658 Manganese [cytosol] + 7e-06 Molybdate [cytosol] + 7e-06 Molybdopterin cytosine dinucleotide [cytosol] + 7e-06 Molybdopterin guanine dinucleotide [cytosol] + 0.000223 Menaquinol 8 [cytosol] + 0.001345 Two linked disacharide tripeptide murein units (uncrosslinked, middle of chain) [periplasm] + 0.000605 Two disacharide linked murein units, tripeptide crosslinked tetrapeptide (A2pm->D-ala) (middle of chain) [periplasm] + 0.005381 Two linked disacharide tetrapeptide murein units (uncrosslinked, middle of chain) [periplasm] + 0.005448 Two disacharide linked murein units, tetrapeptide corsslinked tetrapeptide (A2pm->D-ala) (middle of chain) [periplasm] + 0.000673 Three disacharide linked murein units (tetrapeptide crosslinked tetrapeptide (A2pm->D-ala) & tetrapeptide corsslinked tetrapeptide (A2pm->D-ala)) (middle of chain) [periplasm] + 0.001787 NAD+ [cytosol] + 4.5e-05 NADH [cytosol] + 0.000112 NADP+ [cytosol] + 0.000335 NADPH [cytosol] + 0.012379 Ammonium [cytosol] + 0.000307 Nickel [cytosol] + 0.012366 Phosphatidylethanolamine (dihexadecanoyl, n-C16:0) [cytosol] + 0.031798 Phosphatidylethanolamine (dihexadecanoyl, n-C16:0) [periplasm] + 0.009618 Phosphatidylethanolamine (dihexadec-9enoyl, n-C16:1) [cytosol] + 0.024732 Phosphatidylethanolamine (dihexadec-9enoyl, n-C16:1) [periplasm] + 0.004957 Phosphatidylethanolamine (dioctadec-11-enoyl, n-C18:1) [cytosol] + 0.012747 Phosphatidylethanolamine (dioctadec-11-enoyl, n-C18:1) [periplasm] + 0.005707 Phosphatidylglycerol (dihexadecanoyl, n-C16:0) [cytosol] + 0.004892 Phosphatidylglycerol (dihexadecanoyl, n-C16:0) [periplasm] + 0.004439 Phosphatidylglycerol (dihexadec-9-enoyl, n-C16:1) [cytosol] + 0.003805 Phosphatidylglycerol (dihexadec-9-enoyl, n-C16:1) [periplasm] + 0.002288 Phosphatidylglycerol (dioctadec-11-enoyl, n-C18:1) [cytosol] + 0.001961 Phosphatidylglycerol (dioctadec-11-enoyl, n-C18:1) [periplasm] + 0.180021 L-Phenylalanine [cytosol] + 0.000223 Protoheme [cytosol] + 0.214798 L-Proline [cytosol] + 0.03327 Putrescine [cytosol] + 0.000223 Pyridoxal 5'-phosphate [cytosol] + 0.000223 Ubiquinol-8 [cytosol] + 0.000223 Riboflavin [cytosol] + 0.209684 L-Serine [cytosol] + 0.000223 Siroheme [cytosol] + 0.004126 Sulfate [cytosol] + 0.006744 Spermidine [cytosol] + 9.8e-05 Succinyl-CoA [cytosol] + 0.000223 5,6,7,8-Tetrahydrofolate [cytosol] + 0.000223 Thiamine diphosphate [cytosol] + 0.246506 L-Threonine [cytosol] + 0.055234 L-Tryptophan [cytosol] + 0.133993 L-Tyrosine [cytosol] + 5.5e-05 Undecaprenyl diphosphate [cytosol] + 0.140101 UTP [cytosol] + 0.411184 L-Valine [cytosol] + 0.000324 Zinc [cytosol] → 53.95 ADP [cytosol] + 53.95 H+ [cytosol] + 53.9459 Phosphate [cytosol] + 0.749831 Diphosphate [cytosol]

2. E. coli biomass objective function (iJO1366) - core - with 53.95 GAM estimate
   0.000223 10-Formyltetrahydrofolate [cytosol] + 2.6e-05 [2Fe-2S] iron-sulfur cluster [cytosol] + 0.000223 2-Octaprenyl-6-hydroxyphenol [cytosol] + 0.00026 [4Fe-4S] iron-sulfur cluster [cytosol] + 0.513689 L-Alanine [cytosol] + 0.000223 S-Adenosyl-L-methionine [cytosol] + 0.295792 L-Arginine [cytosol] + 0.241055 L-Asparagine [cytosol] + 0.241055 L-Aspartate [cytosol] + 54.1248 ATP [cytosol] + 0.000122 Bis-molybdopterin guanine dinucleotide [cytosol] + 2e-06 Biotin [cytosol] + 0.005205 Calcium [cytosol] + 0.005205 Chloride [cytosol] + 0.000576 CoA [cytosol] + 2.5e-05 Co2+ [cytosol] + 0.133508 CTP [cytosol] + 0.000709 Copper [cytosol] + 0.09158 L-Cysteine [cytosol] + 0.026166 DATP [cytosol] + 0.027017 DCTP [cytosol] + 0.027017 DGTP [cytosol] + 0.026166 DTTP [cytosol] + 0.000223 FAD [cytosol] + 0.006715 Fe2+ [cytosol] + 0.007808 Iron (Fe3+) [cytosol] + 0.26316 L-Glutamine [cytosol] + 0.26316 L-Glutamate [cytosol] + 0.612638 Glycine [cytosol] + 0.215096 GTP [cytosol] + 48.6015 H2O [cytosol] + 0.094738 L-Histidine [cytosol] + 0.290529 L-Isoleucine [cytosol] + 0.195193 Potassium [cytosol] + 0.019456 KDO(2)-lipid IV(A) [extracellular space] + 0.450531 L-Leucine [cytosol] + 0.343161 L-Lysine [cytosol] + 0.153686 L-Methionine [cytosol] + 0.008675 Magnesium [cytosol] + 0.000223 5,10-Methylenetetrahydrofolate [cytosol] + 0.000691 Manganese [cytosol] + 7e-06 Molybdate [cytosol] + 0.013894 Two disacharide linked murein units, pentapeptide crosslinked tetrapeptide (A2pm->D-ala) (middle of chain) [periplasm] + 0.001831 NAD+ [cytosol] + 0.000447 NADP+ [cytosol] + 0.013013 Ammonium [cytosol] + 0.000323 Nickel [cytosol] + 0.017868 Phosphatidylethanolamine (dihexadecanoyl, n-C16:0) [cytosol] + 0.045946 Phosphatidylethanolamine (dihexadecanoyl, n-C16:0) [periplasm] + 0.054154 Phosphatidylethanolamine (dihexadec-9enoyl, n-C16:1) [cytosol] + 0.02106 Phosphatidylethanolamine (dihexadec-9enoyl, n-C16:1) [periplasm] + 0.185265 L-Phenylalanine [cytosol] + 0.000223 Protoheme [cytosol] + 0.221055 L-Proline [cytosol] + 0.000223 Pyridoxal 5'-phosphate [cytosol] + 0.000223 Riboflavin [cytosol] + 0.215792 L-Serine [cytosol] + 0.000223 Siroheme [cytosol] + 0.004338 Sulfate [cytosol] + 0.000223 5,6,7,8-Tetrahydrofolate [cytosol] + 0.000223 Thiamine diphosphate [cytosol] + 0.253687 L-Threonine [cytosol] + 0.056843 L-Tryptophan [cytosol] + 0.137896 L-Tyrosine [cytosol] + 5.5e-05 Undecaprenyl diphosphate [cytosol] + 0.144104 UTP [cytosol] + 0.423162 L-Valine [cytosol] + 0.000341 Zinc [cytosol] → 53.95 ADP [cytosol] + 53.95 H+ [cytosol] + 53.9457 Phosphate [cytosol] + 0.773903 Diphosphate [cytosol]

3. ATP maintenance requirement, EC 3.6.1.5, 3.6.3.34, 3.6.3.20, 3.6.3.53, 3.6.3.8, 3.6.3.32, 3.6.4.12, 3.6.3.48, 3.6.3.40, 3.6.3.9, 3.6.3.23, 3.6.3.22, 3.6.3.54, 3.6.3.1, 3.6.1.8, 3.6.3.29, 3.6.3.17, 3.6.3.50, 3.6.3.39, 3.6.3.19, 3.6.3.4, 3.6.3.35, 3.6.3.16, 3.6.4.4, 3.6.3.37, 3.6.4.8, 3.6.3.31, 3.6.3.6, 3.6.4.5, 3.6.3.52, 3.6.3.2, 3.6.3.14, 3.6.3.51, 3.6.3.25, 3.6.3.38, 3.6.3.33, 3.6.3.43, 3.6.4.10, 3.6.4.13, 3.6.3.3, 3.6.3.10, 3.6.3.24, 3.6.3.44, 3.6.3.15, 3.6.3.5, 3.6.1.3, 3.6.1.15, 3.6.4.2, 3.6.4.3, 3.6.3.42, 3.6.3.11, 3.6.3.28, 3.6.3.30, 3.6.4.1, 3.6.4.11, 3.6.3.47, 3.6.4.6, 3.6.3.36, 3.6.3.21, 3.6.3.12, 3.6.3.18, 3.6.3.26, 3.6.3.27, 3.6.3.7, 3.6.4.9, 3.6.4.7, 3.6.3.46, 3.6.3.41, 3.6.3.49
   ATP + H2O → ADP + H+ + Phosphate  (cytosol)

4. Nucleoside-triphosphatase (ATP), EC 3.6.1.5, 3.6.3.34, 3.6.3.20, 3.6.3.53, 3.6.3.8, 3.6.3.32, 3.6.4.12, 3.6.3.48, 3.6.3.40, 3.6.3.9, 3.6.3.23, 3.6.3.22, 3.6.3.54, 3.6.3.1, 3.6.1.8, 3.6.3.29, 3.6.3.17, 3.6.3.50, 3.6.3.39, 3.6.3.19, 3.6.3.4, 3.6.3.35, 3.6.3.16, 3.6.4.4, 3.6.3.37, 3.6.4.8, 3.6.3.31, 3.6.3.6, 3.6.4.5, 3.6.3.52, 3.6.3.2, 3.6.3.14, 3.6.3.51, 3.6.3.25, 3.6.3.38, 3.6.3.33, 3.6.3.43, 3.6.4.10, 3.6.4.13, 3.6.3.3, 3.6.3.10, 3.6.3.24, 3.6.3.44, 3.6.3.15, 3.6.3.5, 3.6.1.3, 3.6.1.15, 3.6.4.2, 3.6.4.3, 3.6.3.42, 3.6.3.11, 3.6.3.28, 3.6.3.30, 3.6.4.1, 3.6.4.11, 3.6.3.47, 3.6.4.6, 3.6.3.36, 3.6.3.21, 3.6.3.12, 3.6.3.18, 3.6.3.26, 3.6.3.27, 3.6.3.7, 3.6.4.9, 3.6.4.7, 3.6.3.46, 3.6.3.41, 3.6.3.49
   ATP + H2O → ADP + H+ + Phosphate  (cytosol)
   Genes: EKO11_3216 or EKO11_4148

Genes: EKO11_3216, EKO11_4148

Subsystem: Biomass and maintenance functions